Pathway: ergosterol biosynthesis
Organism: Neurospora crassa (strain ATCC 24698 / 74-OR23-1A / CBS 708.71 / DSM 1257 / FGSC 987)

Class: Steroid metabolism

Member: Sterol 24-C-methyltransferase erg-4, gene erg-4, UniProt Q9P3R1, EC 2.1.1.-
  lanosterol + S-adenosyl-L-methionine = eburicol + S-adenosyl-L-homocysteine + H(+) [RHEA:52652] PMID:154056
  Evidence for the pathway: curator inference (PMID:1838342)

Sub-pathway: ergosterol from zymosterol
Step 2 of 5: C-8 sterol isomerase, gene erg-1, UniProt Q92254, EC 5.-.-.-
  Location: Endoplasmic reticulum membrane; Single-pass membrane protein
  Function: Catalyzes the reaction which results in unsaturation at C-7 in the B ring of sterols.
Step 3 of 5: Probable Delta(7)-sterol 5(6)-desaturase, gene NCU06207, UniProt Q7SBB6, EC 1.14.19.20
  a Delta(7)-sterol + 2 Fe(II)-[cytochrome b5] + O2 + 2 H(+) = a Delta(5),Delta(7)-sterol + 2 Fe(III)-[cytochrome b5] + 2 H2O [RHEA:54320]
  Cofactors: Fe cation
  Location: Endoplasmic reticulum membrane; Multi-pass membrane protein
